Organism: Bacillus subtilis 168
Source: SubtiWiki

Genes in order:
1. yfiB (BSU_08210): ABC transporter (ATP-binding protein)
2. yfiC (BSU_08220): ABC transporter (membrane protein)

Operon: yfiB to yfiC operon
